Pathway: coenzyme A biosynthesis
Organism: Shewanella oneidensis (strain ATCC 700550 / JCM 31522 / CIP 106686 / LMG 19005 / NCIMB 14063 / MR-1)

Class: Cofactor biosynthesis

Sub-pathway: CoA from (R)-pantothenate
Step 1 of 5: Pantothenate kinase, gene coaA (SO_0215), UniProt Q8EK83, EC 2.7.1.33
  (R)-pantothenate + ATP = (R)-4'-phosphopantothenate + ADP + H(+) [RHEA:16373]
  Location: Cytoplasm
  Evidence for the pathway: by sequence model
Step 4 of 5: Phosphopantetheine adenylyltransferase, gene coaD (SO_4684), UniProt Q8E8I0, EC 2.7.7.3
  (R)-4'-phosphopantetheine + ATP + H(+) = 3'-dephospho-CoA + diphosphate [RHEA:19801]
  Cofactors: Mg(2+)
  Location: Cytoplasm
  Evidence for the pathway: by sequence model
Step 5 of 5: Dephospho-CoA kinase, gene coaE (SO_0413), UniProt Q8EJP9, EC 2.7.1.24
  3'-dephospho-CoA + ATP = ADP + CoA + H(+) [RHEA:18245]
  Location: Cytoplasm
  Evidence for the pathway: by sequence model
